glucosamine-6-phosphate deaminase (Glucosamine-6-phosphate isomerase 2, GNPDA2, UniProt Q8TDQ7)

Organism: Homo sapiens
EC: 3.5.99.6
Copies in the complex: 6

Reactions catalysed
Glucosamine 6-phosphate + Water => Ammonium + β-D-fructofuranose 6-phosphate